Caption: Pathways for conversion of selected nonfermentable carbon sources to glucose. Glyoxylate cycle is shown at top, shunting of succinate to feed gluconeogenesis is shown by downward arrows leading to oxaloacetate on left, and gluconeogenesis is shown by downward arrows leading from phosphoenolpyruvate to glucose on right. Key intermediates are shown. Carbon sources used in this study are in boxes, enzymatic steps unique to the glyoxylate pathway have gray arrowheads, and genes that block specific steps when mutated are italicized in gray.
Paper: Regulation of Spindle Pole Function by an Intermediary Metabolite. Mark E. Nickas, et al. Mol Biol Cell. 2004 Jun;15(6):2606-2616. PMC420086, F1
Pathway figure: Pathways for conversion of selected nonfermentable carbon sources to glucose
